CYP4B1 (Homo sapiens): relations recorded in Comparative Toxicogenomics Database
Gene-to-gene relations here were derived automatically, often by joining two papers through a shared chemical. They need not mean that one gene acts on the other.

CYP4B1 controls consumption of skatole [PMID 20187624].
CYP4B1 controls production of 3-methyleneindolenine [PMID 20187624].
CYP4B1 has its expression controlled by INS [PMID 28628672]; TGFB1 [PMID 30165855].
CYP4B1 is affected by 17beta-estradiol [PMID 14664709, 17404688, 26945725, 30165855, 31614463]; 2,3,7,8-tetrachlorodibenzodioxine [PMID 16985168, 20106945, 21215274, 26159488, 28213091]; 3-isobutyl-1-methyl-7H-xanthine [PMID 28628672]; Benzo[ghi]perylene [PMID 27234499]; CH-223191 [PMID 27234499]; N(alpha)-methyl-L-tryptophan [PMID 31054353]; O-methyleugenol [PMID 32234424]; Resveratrol [PMID 23557933]; acrolein [PMID 32699268]; aflatoxin B1 [PMID 32234424]; all-trans-retinoic acid [PMID 16249480, 16985168]; alpha-pinene [PMID 32699268]; amphotericin B [PMID 28534445]; benzo[a]pyrene [PMID 20106945, 22228805, 23735875, 27901495]; beta-naphthoflavone [PMID 16985168, 22258563]; bisphenol A [PMID 28628672]; cadmium dichloride [PMID 12160620]; caffeine [PMID 18444173]; calcitriol [PMID 27107558]; cyclosporin A [PMID 20106945]; dexamethasone [PMID 28628672]; ethyl methanesulfonate [PMID 23649840]; genistein [PMID 18444173]; indometacin [PMID 28628672]; mifepristone [PMID 17584828].
CYP4B1 is affected by ozone [PMID 32699268]; paracetamol [PMID 29067470]; progesterone [PMID 17404688]; silicon dioxide [PMID 22300531]; sodium arsenite [PMID 28589171, 29301061]; triclosan [PMID 29849464]; tungsten molecular entity [PMID 28666766]; valproic acid [PMID 29501571]; volatile organic compound [PMID 32699268]; zoledronic acid [PMID 24714768].